Organism: Homo sapiens
Source: UniProt family, family

Members (19):
CACNG1, CACNG2, CACNG3, CACNG4, CACNG5, CACNG6, CACNG7, CACNG8, CLDND1, CLDND2, EMP1, EMP2, EMP3, LIM2, NKG7, PMP22, TMEM114, TMEM235, TMEM37

Category: PMP-22/EMP/MP20